Kinetic measurements of one enzymatic reaction
SARS coronavirus: enzyme, S (P59594), ACE2 (G1PXH7). Source: Characterization of the receptor-binding domain (RBD) of 2019 novel coronavirus: implication for development of RBD protein as a viral attachment inhibitor and vaccine (PMID 32203189).
  forward direction
SARS-CoV-2: enzyme, S (P0DTC2), ACE2 (G1PXH7). Source: Characterization of the receptor-binding domain (RBD) of 2019 novel coronavirus: implication for development of RBD protein as a viral attachment inhibitor and vaccine (PMID 32203189).
  forward direction

Reaction: Spike glycoprotein RBD + bACE2 <-> Spike glycoprotein RBD-bACE2 complex (SABIO-RK)